betanidin degradation (PWY-5461)

Organism: Pseudomonas aeruginosa PAO1
Source: PAMDB

Proteins:
alkylhydroperoxide reductase C (PA3529)

Metabolites:
hydrogen+peroxide; betanidin; betanidin+quinone; H2O